Events in order:
1. Molecular initiating event: Binding to ACE2 [molecular level]
2. Key event: SARS-CoV-2 cell entry [cellular level]
3. Key event: Interferon-I antiviral response, antagonized by SARS-CoV-2 [cellular level]
4. Key event: Increased SARS-CoV-2 production [cellular level]
5. Key event: Diminished protective oxidative stress response [cellular level]
6. Key event: Coagulation [organ level]
7. Adverse outcome: Thrombosis and Disseminated Intravascular Coagulation [individual level]

Causal links:
- Binding to ACE2 -> SARS-CoV-2 cell entry (adjacent, evidence high, quantitative understanding moderate)
- SARS-CoV-2 cell entry -> Interferon-I antiviral response, antagonized by SARS-CoV-2 (adjacent, evidence moderate, quantitative understanding moderate)
- Interferon-I antiviral response, antagonized by SARS-CoV-2 -> Increased SARS-CoV-2 production (adjacent, evidence moderate, quantitative understanding moderate)
- Increased SARS-CoV-2 production -> Diminished protective oxidative stress response (adjacent, evidence moderate)
- Diminished protective oxidative stress response -> Coagulation (adjacent, evidence moderate)
- Coagulation -> Diminished protective oxidative stress response (adjacent, evidence moderate)
- Coagulation -> Thrombosis and Disseminated Intravascular Coagulation (adjacent, evidence high)

Prototypical stressors: Stressor:624 SARS-CoV-2

Taxa (evidence): Homo sapiens (high)
Life stages: All life stages (moderate)
Sex: Unspecific (high)

Name: Binding to ACE2 leading to thrombosis and disseminated intravascular coagulation
Adverse outcome pathway 379, AOP-Wiki. Short name: SARS-CoV-2 to thrombosis and DIC
OECD status: Under Development

Abstract:
Coronavirus disease-19 (COVID-19) is circulating all over the world. To understand and find a way of the COVID-19 treatment, the signaling pathway and therapeutic mechanism of COVID-19 should be investigated. The pathogenesis of COVID-19 includes molecular networks such as the binding of the membrane proteins, signaling pathways, and RNA replication. The severe acute respiratory syndrome coronavirus 2 (SARS-CoV-2), which is a new type of coronavirus causing COVID-19, infects the cells via the binding of the membrane proteins of human cells and is internalized by the cells. The viral genome is replicated by RNA-dependent RNA polymerase (RdRp), followed by the packaging and releasing of the viral particles. These steps can be the main targets for the therapeutics of COVID-19. The AOP379 "Binding to ACE2 leading to thrombosis and disseminated intravascular coagulation" consists of the molecular initiating event (MIE) as “Binding to ACE2” (KE1739), key events (KEs) as “SARS-CoV-2 cell entry” (KE1738), “Interferon-I antiviral response, antagonized by SARS-CoV-2” (KE1901), "Increased SARS-CoV-2 production" (KE1847), “Diminished protective oxidative stress response" (KE1869) and "Coagulation" (KE1845), and adverse outcome (AO) as "Thrombosis and Disseminated Intravascular Coagulation" (KE1846).

Development strategy:
This AOP379 has been developed in the collaboration of Modelling the Pathogenesis of COVID-19 using the AOP framework (CIAO) international consortium (Clerbaux et al., 2022, Nymark et al., 2024). Extensive efforts in discussion and literature search of the group crystalized into many AOPs related to coronavirus pathogenesis and coronavirus infectious disease 2019 (COVID-19), where the AOP379 focuses on the thrombosis and disseminated intravascular coagulation as adverse outcome of severe acute respiratory syndrome coronavirus 2 (SARS-CoV-2) infection through reactive oxygen species-induced oxidative stress response (Tanabe et al., 2022).

Evidence for chemical initiation (Binding to ACE2):
Receptor recognition is an essential determinant of molecular level in this AOP. ACE2 was reported as an entry receptor for SARS-CoV-2. The viral entry process is mediated by the envelope-embedded surface-located spike (S) glycoprotein. Jun Lan and Walls, A.C et al (Nature 581, 215–220; Cell 180, 281–292) demonstrated a critical initial step of infection at the molecular level from the interaction of ACE2 and S protein. ACE2 has shown that receptor binding affinity to S protein is nM range. To elucidate the interaction between the SARS-CoV-2 RBD and ACE2 at a higher resolution, they also determined the structure of the SARS-CoV-2 RBD–ACE2 complex using X-ray crystallography. The expression and distribution of the ACE2 in human body may indicate the potential infection of SARS-CoV-2. Through the developed single-cell RNA sequencing (scRNA-Seq) technique and single-cell transcriptomes based on the public database, researchers analyzed the ACE2 RNA expression profile at single-cell resolution. High ACE2 expression was identified in type II alveolar cells (Zou, X. et al. Front. Med.2020)
SARS-CoV-2 belongs to the Coronaviridae family, which includes evolutionary related enveloped (+) strand RNA viruses of vertebrates, such as seasonal common coronaviruses, SARS-CoV and CoV-NL63, SARS-CoV (Kim Young Jun et al)
Human viruses strains | Genus | Major cell receptor | First report | Animal reservoir | Intermediate host | Pathology | Diagnostic test | Evidence
HCoV-NL63 | Alphacoronavirus | ACE2 | 2004 | Bat | Unknown | Mild respiratory tract illness | RT-PCR, IF, ELISA, WB | Strong
SARS-CoV | Betacoronavirus | ACE2 | 2003 | Bat | Pangolin | Severe acute respiratory syndrome | RT-PCR, IF, ELISA, WB | Strong
SARS-CoV-2 | Betacoronavirus | ACE2 | 2020 | Bat | Pangolin | Severe acute respiratory syndrome | RT-PCR, IF, ELISA, WB | Strong

Regulatory relevance (Thrombosis and Disseminated Intravascular Coagulation):
Thrombosis is one of the world’s main concerns in terms of severe symptoms or adverse responses of the vaccine for COVID-19 which is caused by SARS-CoV-2. Excess thrombosis leads to DIC, which might be mortal. For safely developing the therapeutics and vaccines of COVID-19, it is regulatory significant to understand the cellular and molecular mechanisms in the pathogenesis of coronaviral infection, which may include thrombosis and DIC, AO1846.

Domain of applicability:
This AOP is applicable to all sexes in Homo sapiens.

Essentiality of the key events:
Essentiality of the KEs
Event | ID and Title | Direct Evidence | Indirect Evidence | No experimental evidence
KE1 | KE1738: SARS-CoV-2 cell entry | ** | *** | ***
KE2 | KE1901: Interferon-I antiviral response, antagonized by SARS-CoV-2 | | *** | ***
KE3 | KE1847: Increased SARS-CoV-2 production | ** | *** | ***
KE4 | KE1869: Diminished protective oxidative stress response | | *** | ***
KE5 | KE1845: Coagulation | | *** | ***

Weight of evidence:
[Evidence Assessment]
1. Support for Biological Plausibility of KERs
MIE => KE1: KER2056: Binding to ACE2 leads to SARS-CoV-2 cell entry | Biological Plausibility of the MIE => KE1 is high. Rationale: Binding of SARS-CoV-2 to ACE2 cell-surface receptor initiates infection of SARS-CoV-2 where SARS-CoV-2 cell entry is essential (Zhou P et al., 2020, Benton DJ et al., 2020).
KE1 => KE2: KER2496: SARS-CoV-2 cell entry leads to IFN-I response, antagonized | Biological Plausibility of the KE1 => KE2 is moderate. Rationale: The expression of type I interferons (IFN-I) is antagonized by SARS-CoV-2 (Benton DJ et al., 2020). Individual viral proteins interact with and block host proteins in the IFN-I pathway or IFN-I stimulated genes.
KE2 => KE3: KER2497: IFN-I response, antagonized leads to SARS-CoV-2 production | Biological Plausibility of the KE2 => KE3 is moderate. Rationale: Inhibition of IFN-I response induces SARS-CoV-2 production.
KE3 => KE4: KER2358: SARS-CoV-2 production leads to Diminished Protective Response to ROS | Biological Plausibility of the KE3 => KE4 is moderate. Rationale: The fixation of SARS-CoV-2 in ACE2 receptor results in excessive production of pro-inflammatory and pro-oxidant agents (Ramdani and Bachari, 2020).
KE4 => KE5: KER2359: Diminished Protective Response to ROS leads to Coagulation | Biological Plausibility of the KE4 => KE5 is moderate. Rationale: The ROS results in lung injury and coagulopathy (Barrett CD et al., 2018).
KE5 => KE4: KER2360: Coagulation leads to Diminished Protective Response to ROS | Biological Plausibility of the KE5 => KE4 is moderate. Rationale: Coagulation imbalance induces oxidative stress (Robea MA et al., 2023).
KE5 => AO: KER2290: Coagulation leads to Thrombosis and DIC | Biological Plausibility of the KE5 => AO is high. Rationale: Extreme aggravation of blood coagulation induces multiple thrombi in the microvasculature, which leads to consumption coagulopathy followed by disseminated intravascular disease.
2. Support for Essentiality of KEs
AOP379 | Rationale for Essentiality of KEs in the AOP is Moderate.
3. Empirical Support for KERs
MIE => KE1: KER2056: Binding to ACE2 leads to SARS-CoV-2 cell entry | Empirical Support of the MIE => KE1 is moderate. Rationale: The SARS-CoV-2 binding to ACE2 induce fusion of the virus and cell membranes to release the virus genome into the cell. (Zhou P et al., 2020, Benton DJ et al., 2020).
KE1 => KE2: KER2496: SARS-CoV-2 cell entry leads to IFN-I response, antagonized | Empirical Support of the KE1 => KE2 is moderate. Rationale: SARS-CoV-2-infection induces IFN-I pathway reduction (Sui C et al., 2022, Blanco-Melo, 2020).
KE2 => KE3: KER2497: IFN-I response, antagonized leads to SARS-CoV-2 production | Empirical Support of the KE2 => KE3 is moderate. Rationale: Reduced IFN-I response induces SARS-CoV-2 production.
KE3 => KE4: KER2358: SARS-CoV-2 production leads to Diminished Protective Response to ROS | Empirical Support of the KE3 => KE4 is moderate. Rationale: As SARS-CoV-2 is attached to ACE2, ACE2 is not available within the renin-angiotensin system to convert Ang II to angiotensin-(1,7) resulting in Ang II to accumulate. Ang II stimulates membrane-bound NADPH oxidase, which in turn generate ROS and oxidative stress (Janardhan et al., 2020).
KE4 => KE5: KER2359: Diminished Protective Response to ROS leads to Coagulation | Empirical Support of the KE4 => KE5 is moderate. Rationale: The presence of ROS assists in the transformation of a circulating, non-oxidized, circular-shaped beta2-glycoprotein 1 into an oxidized J-shape, which binds to antiphospholipid antibodies such as anticardiolipin, lupus anticoagulant, and anti-beta2-GP1 antibodies (Janardhan et al., 2020). Domain V of beta2gP1 binds with the phospholipid layer of platelets or endothelial cells via Annexin (Janardhan et al., 2020).
KE5 => KE4: KER2360: Coagulation leads to Diminished Protective Response to ROS | Empirical Support of the KE5 => KE4 is moderate. Rationale: Excessive coagulation induces oxidative stress.
KE5 => AO: KER2290: Coagulation leads to Thrombosis and DIC | Empirical Support of the KE5 => AO is high. Rationale: Extreme aggravation of blood coagulation induces multiple thrombi in the microvasculature, which leads to consumption coagulopathy followed by disseminated intravascular disease.

Known modulating factors:
Modulating Factor (MF) | Influence or Outcome | KER(s) involved
| |

Potential applications:
The AOP379 focuses on the coronavirus-induced thrombosis and disseminated intravascular coagulation, which may contribute to the development of therapeutics of COVID-19 and long COVID syndrome. The understanding of the mechanism of the coronavirus-induced vascular adverse outcome may predict adverse responses of COVID-19 vaccines.

References:
Banerjee AK, Blanco MR, Bruce EA, Honson DD, Chen LM, Chow A, et al. SARS-CoV-2 Disrupts Splicing, Translation, and Protein Trafficking to Suppress Host Defenses. Cell. 2020;183(5):1325-39.e21.
Barrett CD, Hsu AT, Ellson CD, B YM, Kong YW, Greenwood JD, et al. Blood clotting and traumatic injury with shock mediates complement-dependent neutrophil priming for extracellular ROS, ROS-dependent organ injury and coagulopathy. Clin Exp Immunol. 2018;194(1):103-17.
Benton DJ, Wrobel AG, Xu P, Roustan C, Martin SR, Rosenthal PB, et al. Receptor binding and priming of the spike protein of SARS-CoV-2 for membrane fusion. Nature. 2020;588(7837):327-30.
Blanco Melo D, Nilsson-Payant BE, Liu WC, Uhl S, Hoagland D, Møller R, et al. Imbalanced Host Response to
SARS-CoV-2 Drives Development of COVID-19. Cell. 181;(5):1036-1045.
Chen B, Tian EK, He B, Tian L, Han R, Wang S, et al. Overview of lethal human Coronaviruses. Signal
Transduction and Targeted Therapy, 2020;5(1):89.
Clerbaux, L.-A., Amigó, N., Amorim, M. J., Bal-Price, A., Batista Leite, S., Beronius, A., Bezemer, G. F. G., Bostroem, A.-C., Carusi, A., Coecke, S., Concha, R., Daskalopoulos, E. P., De Bernardi, F., Edrosa, E., Edwards, S. W., Filipovska, J., Garcia-Reyero, N., Gavins, F. N. E., Halappanavar, S., Hargreaves, A. J., Hogberg, H. T., Huynh, M. T., Jacobson, D., Josephs-Spaulding, J., Kim, Y. J., Kong, H. J., Krebs, C. E., Lam, A., Landesmann, B., Layton, A., Lee, Y. O., Macmillan, D. S., Mantovani, A., Margiotta-Casaluci, L., Martens, M., Masereeuw, R., Mayasich, S. A., Mei, L. M., Mortensen, H., Munoz Pineiro, A., Nymark, P., Ohayon, E., Ojasi, J., Paini, A., Parissis, N., Parvatam, S., Pistollato, F., Sachana, M., Sørli, J. B., Sullivan, K. M., Sund, J., Tanabe, S., Tsaioun, K., Vinken, M., Viviani, L., Waspe, J., Willett, C. and Wittwehr, C. (2022) “COVID-19 through adverse outcome pathways: Building networks to better understand the disease – 3rd CIAO AOP Design Workshop”, ALTEX - Alternatives to animal experimentation, 39(2), pp. 322–335. doi: 10.14573/altex.2112161.
Cui J, Li F, Shi ZL. Origin and evolution of pathogenic Coronaviruses. Nature Reviews Microbiology.
2019;17(3):181-192.
Florindo HF, Kleiner R, Vaskovich-Koubi D, Acúrcio RC, Carreira B, Yeini,E, et al. Immune-mediated
approaches against COVID-19. Nature Nanotechnology. 2020:15(8):630-45.
Janardhan V, Janardhan V, Kalousek V. COVID-19 as a Blood Clotting Disorder Masquerading as a Respiratory Illness: A Cerebrovascular Perspective and Therapeutic Implications for Stroke Thrombectomy. Journal of Neuroimaging. 2020;30(5):555-61.
Kowalewski J, Ray A. Predicting novel drugs for SARS-CoV-2 using machine learning from a & g 10 million
chemical space. Heliyon. 2020;6(8).
Nymark P, Clerbaux L-A, Amorim M-J, Andronis C, de Bernardi F, Bezemer GFG, Coecke S, Gavins FNE, Jacobson D, Lekka E, Margiotta-Casaluci L, Martens M, Mayasich SA, Mortensen HM, Kim YJ, Sachana M, Tanabe S, Virvilis V, Edwards SW and Halappanavar S (2024) Building an Adverse Outcome Pathway network for COVID-19. Front. Syst. Biol. 4:1384481. doi: 10.3389/fsysb.2024.1384481
Pizzorno A, Padey B, Julien T, Trouillet-Assant S, Traversier A, Errazuriz-Cerda E, et al. Characterization and
Treatment of SARS-CoV-2 in Nasal and Bronchial Human Airway Epithelia. Cell Reports Medicine. 2020:1(4).
Ramdani LH and Bachari K. Potential therapeutic effects of resveratrol against SARS-CoV-2. Acta virologica 2020;64, 276-280
Riva L, Yuan S, Yin X, Martin-Sancho L, Matsunaga N, Pache L, et al. Discovery of SARS-CoV-2 antiviral drugs
through large-scale compound repurposing. Nature. 2020.
Robea MA, Balmus I-M, Girleanu I, Huiban L, Muzica C, Ciobica A, et al. Coagulation Dysfunctions in Non-Alcoholic Fatty Liver Disease -- Oxidative Stress and Inflammation Relevance. Medicina. 2023;59(9):1614.
Sui C, Xiao T, Zhang S, Zeng H, Zheng Y, Liu B, et al. SARS-CoV-2 NSP13 Inhibits Type I IFN Production by Degradation of TBK1 via p62-Dependent Selective Autophagy. The Journal of Immunology. 2022;208(3):753-61.
Tanabe S (2020a). Cellular Internalization and RNA Regulation of RNA virus. Adv Clin Med Res. 2020;1(1):1-3. https://www.genesispub.org/cellular-internalization-and-rna-regulation-of-rna-virus
Tanabe S (2020b). The Therapeutic Mechanism of COVID-19. J Clin Med Res. 2020;2(5):1-3. DOI: https://doi.org/10.37191/Mapsci-2582-4333-2(5)-048
Tanabe, S., Beaton, D., Chauhan, V., Choi, I., Danielsen, P. H., Delrue, N., Esterhuizen, M., Filipovska, J., FitzGerald, R., Fritsche, E., Gant, T., Garcia-Reyero, N., Helm, J., Huliganga, E., Jacobsen, N., Kay, J. E., Kim, Y.-J., Klose, J., La Rocca, C., Luettich, K., Mally, A., O’Brien, J., Poulsen, S. S., Rudel, R. A., Sovadinova, I., Tollefsen, K. E., Vogel, U., Yepiskoposyan, H. and Yauk, C. (2022) “Report of the 1st and 2nd Mystery of Reactive Oxygen Species Conferences”, ALTEX - Alternatives to animal experimentation, 39(2), pp. 336–338. doi: 10.14573/altex.2203011.
Zhou P, Yang X-L, Wang X-G, Hu B, Zhang L, Zhang W, et al. A pneumonia outbreak associated with a new coronavirus of probable bat origin. Nature. 2020;579(7798):270-3.